5-hydroxyanthranilate (cpd39308) in ModelSEED biochemistry

formula C7H6NO3, charge -1; SMILES Nc1ccc(O)cc1C(=O)[O-]; InChIKey HYNQTSZBTIOFKH-UHFFFAOYSA-M

Synonyms: 2-amino-4-hydroxybenzoate

MetaCyc CPD-23407; ChEBI 167463

Consumed in:
- 4-Coumaroyl-CoA + 5-hydroxyanthranilate <=> CoA + Avenanthramide A (rxn56202)
- Caffeoyl-CoA + 5-hydroxyanthranilate <=> CoA + avenanthramide C (rxn56203)